microRNA: hsa-miR-6804-5p
Species: Homo sapiens
Database: miRTarBase
Content: experimentally tested microRNA to target interactions; genes are those of the organism named

Weak evidence from HITS-CLIP, PMID 19536157 (2):
- DGKH (diacylglycerol kinase eta)
- PKIA (cAMP-dependent protein kinase inhibitor alpha)

Weak evidence from HITS-CLIP, PMID 22927820 (1):
SYT15

Weak evidence from HITS-CLIP, PMID 23313552 (8):
- CCDC120 (coiled-coil domain containing 120)
- CHTOP (chromatin target of PRMT1)
- DHDDS (dehydrodolichyl diphosphate synthase subunit)
- FBRS (fibrosin)
- GARIN1A (golgi associated RAB2 interactor 1A)
- MANSC1 (MANSC domain containing 1)
- TEX261 (testis expressed 261)
- YME1L1 (YME1 like 1 ATPase)

Weak evidence from HITS-CLIP, PMID 23824327 (3):
NCKIPSD, MOCS3, SLC38A1

Weak evidence from HITS-CLIP, PMID 24906430 (1):
- DRC5 (dynein regulatory complex subunit 5)

Weak evidence from HITS-CLIP, PMID 27418678 (1):
- TMEM151B (transmembrane protein 151B)

Weak evidence from PAR-CLIP, PMID 20371350 (4):
- CSRP3 (cysteine and glycine rich protein 3)
- DFFA (DNA fragmentation factor subunit alpha)
- MAP2K6 (mitogen-activated protein kinase kinase 6)
- SMC1A (structural maintenance of chromosomes 1A)

Weak evidence from PAR-CLIP, PMID 21572407 (2):
HNRNPA0, MYO1H

Weak evidence from PAR-CLIP, PMID 22100165 (4):
ASTN1 NSUN3 SRGAP2 TPD52

Weak evidence from PAR-CLIP, PMID 23446348 (7):
- ZNF394 (zinc finger protein 394)
- ADRM1 (ADRM1 26S proteasome ubiquitin receptor)
- KIF18B (kinesin family member 18B)
- XPNPEP2 (X-prolyl aminopeptidase 2)
- TMEM167A (transmembrane protein 167A)
- KHSRP (KH-type splicing regulatory protein)
- CDK2 (cyclin dependent kinase 2)

Weak evidence from PAR-CLIP, PMID 23592263 (42):
MLXIP TXNDC16 PGAM4 TMED10 CPSF7 CDC25B PTMA TNRC6B ZNF281 RNF126 YOD1 SPOUT1 PKM HSPA4 EPS15L1 MCRIP1 CACNA2D2 NFIX MEX3A IGF1R ZNF641 IFNLR1 CYP2W1 SERAC1 PPP2R2B
TNRC6A HSDL1 ZC3HAV1L ARRB1 TNPO2 C1RL GRIN2D ASB6 ACTR3B UCK2 EN2 SUMO1 SESN2 EIF4EBP2 RPS24 FEM1A GNAS

Weak evidence from PAR-CLIP, PMID 24398324 (3):
BTG2 MORC4 TLN2

Weak evidence from PAR-CLIP, PMID 26701625 (42):
AGAP1 AGO2 CASTOR2 CBX2 CNOT12 COL1A1 DOT1L DUS2 FBXL18 FOSL1 GALNT10 GATA2 GET3 HDGF HIC2 KLHL21 MAP2K7 MAP3K3 MIDN MSX1 ONECUT3 PGAM1 PLCD1 PLEC PLEKHG5
POLE PTMS RETREG2 REXO1 RNF40 RTL10 SELENON SENP2 SEPTIN9 SETD1B SLC16A3 SLC7A1 SMTN SPRYD3 STX1A TRIR UBR4

Weak evidence from PAR-CLIP, PMID 27292025 (6):
CANX, HCFC1, IGSF8, KDM6B, PPP1R11, RAB5C
